# Dantrolene
KEGG drug group DG00778

Class
- Musculo-skeletal system agent
- DG02029  Muscle relaxant
- Metabolizing enzyme substrate
- DG01891  CYP1A1 substrate
- DG01892  CYP1A2 substrate
- DG01633  CYP3A/CYP3A4 substrate

Members
- D02347  Dantrolene (USAN/INN)
- D02274  Dantrolene sodium (USP); Dantrolene sodium hydrate (JP18)  <JP/US>

Comment
- ATC code: M03CA01
